Candidate Homo sapiens genes, from OCR of the figure and alias matching: TGFA, TAM, 100187907

Caption: The crosstalk between coagulation and autophagy promotes cancer-associated thrombosis and metastasis. The coagulation system is an integral part of the multifaceted approach taken by the cancer cell to survive, propagate and ultimately exhaust the body’s capacity to function. We speculate that cancer cells may use common mechanisms to hijack immune cells, ECs, and platelets to integrate with the coagulation system for its own end. A common mechanism present in each of these components may be the hijacking of the autophagy pathway. At early stages, cancer cells downregulate degradative autophagy while they increase the secretion of TRAPs, indicating a disruption in the balance of degradative and secretory autophagy. This balance is influenced by the coagulation cascade, particularly, PAR activation. In turn, both TRAPs and PAR activation by coagulation factors FVII and FX promote macrophage polarization into a M2 phenotype (TAMs) with enhanced suppressive capacities, reducing cytotoxic T cell responses favoring tumor growth. PARs also promote EMT, thus enabling cancer cells to invade and intravasate. In circulation, CTCs imcrease degradative autophagy as a survival mechanism and can promote thrombogenesis through activation of the coagulation cascade on platelets, neutrophils and ECs leading to an hypercoagulable state, that also promotes metastasis through endothelial and neutrophil activation. BafA1, bafilomycin A1; CCL18, Chemokine (C-C motif) ligand 18; CQ, chloroquine; EMT, Epithelial to Mesenchymal Transition; FVII, Factor VII; FX, Factor X; FXa, activated FX; IL-8, Interleukin 8; IL-10, Interleukin 10; PAR, protease-activated receptor; TAM, tumor-associated macrophage; TF, tissue factor; TGFβ, Tumor Growth Factor beta; TRAPs, tumor cell-released autophagosomes; VE-Cad, Vascular Endothelial Cadherin; NET, Neutrophil Extracellular Trap; 3-MA, 3-methyladenine.
Paper: Deciphering the Role of the Coagulation Cascade and Autophagy in Cancer-Related Thrombosis and Metastasis. Charlotte Nicole Hill, et al. Front Oncol. 2020;10:605314. PMC7750537, Figure 7
Pathway figure: Crosstalk between coagulation and autophagy promotes cancer-associated thrombosis and metastasis
